Glycerol degradation via glycerol kinase pathway in Escherichia coli (strain SMS-3-5 / SECEC)

Class: Polyol metabolism

Sub-pathway: sn-glycerol 3-phosphate from glycerol
Step 1 of 1: Glycerol kinase, gene glpK (EcSMS35_4366), UniProt B1LNM9, EC 2.7.1.30
  glycerol + ATP = sn-glycerol 3-phosphate + ADP + H(+) [RHEA:21644]
  Regulation: Activity of this regulatory enzyme is affected by several metabolites. Allosterically and non-competitively inhibited by fructose 1,6-bisphosphate (FBP) and unphosphorylated phosphocarrier protein EIIA-Glc (III-Glc), an integral component of the bacterial phosphotransferase (PTS) system.
  Evidence for the pathway: by sequence model

Sub-pathway: glycerone phosphate from sn-glycerol 3-phosphate (anaerobic route)
Step 1 of 1: Anaerobic glycerol-3-phosphate dehydrogenase subunit B, gene glpB (EcSMS35_2394), UniProt B1LLJ4, EC 1.1.5.3
  a quinone + sn-glycerol 3-phosphate = dihydroxyacetone phosphate + a quinol [RHEA:18977]
  Cofactors: FMN
  Function: Conversion of glycerol 3-phosphate to dihydroxyacetone. Uses fumarate or nitrate as electron acceptor.
  Evidence for the pathway: by sequence model
